13-Desoxypaxilline
KEGG compound C20531
Also called: 13-Deoxypaxilline

Properties:
  Formula: C27H33NO3
  Exact mass: 419.2460
  Mol weight: 419.55

Reactions:
  beta-PC-M6 + Oxygen + NADPH + H+ <=> 13-Desoxypaxilline + NADP+ + 2 H2O (R10358, EC 1.14.13.-)
  13-Desoxypaxilline + NADPH + H+ + Oxygen <=> Paxilline + NADP+ + H2O (R10359, EC 1.14.13.-)
  13-Desoxypaxilline + NADPH + Oxygen + H+ <=> Paspalicine + NADP+ + 2 H2O (R10361)

Pathways:
  Indole diterpene alkaloid biosynthesis (map00403)
  Biosynthesis of secondary metabolites (map01110)

Cross-references:
  PubChem: 172232277
  ChEBI: 187070
